# Avpr1b-Arrb2-Oprm1 complex
Organism: Mus musculus
Source: CORUM 5.0

Subunits:
1. Arrb2
2. Avpr1b
3. Oprm1